PLAA (Homo sapiens): relations recorded in Comparative Toxicogenomics Database
This database curates links between chemicals and genes. Its gene-to-gene pairs are inferred by rule, often only because both genes are linked to the same chemical, so the cited papers may not show a direct effect.

PLAA is affected by (+)-catechin [PMID 24763279]; 17beta-estradiol [PMID 20106945]; 2,2',4,4'-Tetrabromodiphenyl ether [PMID 31675489]; 2,4,6-tribromophenol [PMID 31675489]; CGP 52608 [PMID 28238834]; N(alpha)-methyl-L-tryptophan [PMID 31054353]; Resveratrol [PMID 23557933]; Salinomycin [PMID 19682730]; aflatoxin B1 [PMID 27153756]; amiodarone [PMID 19774075]; bortezomib [PMID 20977926]; cadmium dichloride [PMID 24527689]; cobalt dichloride [PMID 19320972, 19376846, 24386269, 24612858]; copper(II) sulfate [PMID 19549813]; cyclosporin A [PMID 20106945, 25562108]; doxorubicin [PMID 29803840]; endosulfan [PMID 26615145]; ivermectin [PMID 32959892]; leflunomide [PMID 28988120]; methylmercury chloride [PMID 23179753]; polychlorobiphenyl [PMID 21334430]; sarin [PMID 19522546]; tert-butyl hydroperoxide [PMID 15336504]; valproic acid [PMID 29154799].
PLAA is in a complex with RORA.